# C2x-C6a:C2x+*+*-*+O6a+O6a:C8y-C8y; C8y-C8y:C1y+*-*+O1a:C8x+C8y-C8x+C8y
KEGG reaction class RC01699 (atom-type changes at the reaction centre, the different atoms and the matched atoms)

Substrate-product pairs:
- cis-1,2-Dihydroxy-1,2-dihydro-7-methylnaphthalene / 4-Methylsalicylate

Reactions:
- cis-1,2-Dihydroxy-1,2-dihydro-7-methylnaphthalene <=> 4-Methylsalicylate (R06938)

Pathways:
- Naphthalene degradation (rn00626)
- Microbial metabolism in diverse environments (rn01120)
